Coenzyme A biosynthesis in Bacillus cereus (strain B4264)

Class: Cofactor biosynthesis

Sub-pathway: CoA from (R)-pantothenate
Step 1 of 5: Type II pantothenate kinase, gene coaW (BCB4264_A2918), UniProt B7H5Z8, EC 2.7.1.33
  (R)-pantothenate + ATP = (R)-4'-phosphopantothenate + ADP + H(+) [RHEA:16373]
  Location: Cytoplasm
  Function: Catalyzes the phosphorylation of pantothenate (Pan), the first step in CoA biosynthesis.
  Evidence for the pathway: by sequence model
Step 1 of 5: Type III pantothenate kinase, gene coaX (BCB4264_A0073), UniProt B7HJ05, EC 2.7.1.33
  (R)-pantothenate + ATP = (R)-4'-phosphopantothenate + ADP + H(+) [RHEA:16373]
  Cofactors: NH4(+), K(+)
  Location: Cytoplasm
  Function: Catalyzes the phosphorylation of pantothenate (Pan), the first step in CoA biosynthesis.
  Evidence for the pathway: by sequence model
Step 4 of 5: Phosphopantetheine adenylyltransferase, gene coaD (BCB4264_A4030), UniProt B7H6R5, EC 2.7.7.3
  (R)-4'-phosphopantetheine + ATP + H(+) = 3'-dephospho-CoA + diphosphate [RHEA:19801]
  Cofactors: Mg(2+)
  Location: Cytoplasm
  Evidence for the pathway: by sequence model
